Simplified scheme of sulfur metabolism with an emphasis on the H2S-generating reactions
Sulfur as a Signaling Nutrient Through Hydrogen Sulfide. Omer Kabil, et al. Annu Rev Nutr. ;34:171-205. PMC4684266, F1

Simplified scheme of sulfur metabolism with an emphasis on the H2S-generating reactions. In addition to the amino acids methionine and cysteine, the other significant dietary inputs into the pathway are the vitamins B2 (flavin), B6 (pyridoxal phosphate), and B12 and zinc. Abbreviations: AdoHcy, S-adenosylhomocysteine; AdoMet, S-adenosylmethionine; BHMT, betaine homocysteine methyltransferase; CAT, cysteine/aspartate aminotransferase; CBS, cystathionine β-synthase; CDO, cysteine dioxygenase; CoA, coenzyme A; CSE, γ-cystathionase; DMG, dimethylglycine; GCS, γ-glutamylcysteine synthetase; GS, glutathione synthetase; GSH, glutathione; H2S, hydrogen sulfide; MAT, methionine adenosyltransferase; MeTHF, 5-methyltetrahydrofolate; MS, methionine synthase; MSR, methionine synthase reductase; MST/Trx, mercaptopyruvate sulfurtransferase/thioredoxin; MTHFR, methylenetetrahydrofolate reductase; THF, tetrahydrofolate; Trx, thioredoxin; Zn, zinc.

Possible Homo sapiens genes, matched automatically to the figure's text: HLA-DRB1, MTHFR, CBS, CAT
